Cldn9 (MGI:MGI:1913100)
Organism: Mus musculus
Type: Gene Ontology causal activity model

Annotated activities:
- Cldn9 acts causally upstream of or within tight junction organization [direct assay: PMID 17130295]
- Cldn9 acts causally upstream of or within cell-cell junction organization [direct assay: PMID 17130295]
Other statements:
- Cldn9 (located in bicellular tight junction (part of reticular membrane; overlaps Deiter's cell; overlaps cochlear outer hair cell)) [direct assay: PMID 17130295]
- Cldn9 (located in plasma membrane) [direct assay: PMID 17130295]